# TCB3, Tcb3p (Saccharomyces cerevisiae S288c)

Lipid-related gene in the LIPID MAPS Proteome Database (LMP007234). Gene ID 854903. UniProt Q03640.

Synonyms: -
Cofactor: Name=Ca(2+); Xref=ChEBI:CHEBI:29108; Evidence={ECO:0000250}; Note=Binds 3 Ca(2+) ions per subunit. The ions are bound to the C2 domains. {ECO:0000250};
Cofactor: Name=Ca(2+); Xref=ChEBI:CHEBI:29108; Evidence= ; Note=Binds 3 Ca(2+) ions per subunit. The ions are bound to the C2 domains. ;
Function: May play a role in membrane trafficking
Function: May play a role in membrane trafficking. {ECO:0000269 PubMed:15049706, ECO:0000269 PubMed:15141306}.
Similarity: Belongs to the tricalbin family
Similarity: Belongs to the tricalbin family. {ECO:0000305}.
Similarity: Contains 3 C2 domains. {ECO:0000255 PROSITE- ProRule:PRU00041}.
Subcellular Location: Cell membrane {ECO:0000250}; Multi-pass membrane protein {ECO:0000250}.
Subcellular Location: Cell membrane ; Multi-pass membrane protein .
Subunit: Interacts with TCB2 via its C-terminal domain
Subunit: Interacts with TCB2 via its C-terminal domain. {ECO:0000269 PubMed:15141306}.
GO function: calcium-dependent phospholipid binding (IEA); lipid binding (IDA); metal ion binding (IEA)
GO process: endoplasmic reticulum membrane organization (IGI); regulation of phosphatidylinositol dephosphorylation (IGI)
GO component: cellular bud (IDA); cortical endoplasmic reticulum (IDA); integral component of membrane (IEA)
Domains: C2 domain; Tricalbin